# PIK3CA+PIK3R2
Organism: Homo sapiens
Identifier: complex of O00459_P42336

Regulation collected from pathway and interaction resources:
Signalling regulators without a cited paper, each activates PIK3CA+PIK3R2: HRAS, KRAS, NRAS [KEGG-MEDICUS]

Intercellular roles and location: intracellular, receptor